MNXR104698: Triacylglycerol acylhydrolase (18:1(9Z)/18:1(11Z)/18:1(9Z))

Reaction: (9Z)-octadecenoate + 1,2-Diacyl-sn-glycerol (1-(9Z)-octadecenoyl,2-(11Z)-octadecenoyl, 18:1(9Z)/18:1(11Z)) = TG(18:1(9Z)/18:1(11Z)/18:1(9Z))[iso3] + H2O
Not balanced or not checked.
Compounds:
- (9Z)-octadecenoate (MNXM1364393; chebi:30823), C18H33O2, charge -1, SMILES CCCCCCCC/C=C\CCCCCCCC(=O)[O-]
- 1,2-Diacyl-sn-glycerol (1-(9Z)-octadecenoyl,2-(11Z)-octadecenoyl, 18:1(9Z)/18:1(11Z)) (MNXM145573; biggM:12dgr1819Z18111Z)
- TG(18:1(9Z)/18:1(11Z)/18:1(9Z))[iso3] (MNXM85618; chebi:88970), C57H104O6, charge 0, SMILES CCCCCC/C=C\CCCCCCCCCC(=O)OC(COC(=O)CCCCCCC/C=C\CCCCCCCC)COC(=O)CCCCCCC/C=C\CCCCCCCC
- H2O (WATER; mnx:WATER), H2O, charge 0, SMILES [H]O[H]

The same reaction in each source database:
- BiGG TAGAH1819Z18111Z1819Z (Triacylglycerol acylhydrolase (18:1(9Z)/18:1(11Z)/18:1(9Z))): H+ + 1,2-Diacyl-sn-glycerol (1-(9Z)-octadecenoyl,2-(11Z)-octadecenoyl, 18:1(9Z)/18:1(11Z)) + Octadecenoate (18:1(9Z)) = H2O H2O + Triacylglycerol (18:1(9Z)/18:1(11Z)/18:1(9Z))
- ModelSEED rxn35126 (triacylglycerol acylhydrolase (18:1(9Z)/18:1(11Z)/18:1(9Z)); R_TAGAH1819Z18111Z1819Z): H2O + Triacylglycerol (18:1(9Z)/18:1(11Z)/18:1(9Z)) = H+ + 1,2-Diacyl-sn-glycerol (1-(9Z)-octadecenoyl,2-(11Z)-octadecenoyl, 18:1(9Z)/18:1(11Z)) + octadecenoate (18:1(9Z))
